Curated chemical-gene interactions, Comparative Toxicogenomics Database
Organism: Homo sapiens

The compound results in decreased activity of protein:
- DHODH (PMID 9802339)

Interactions in context:
- the compound inhibits the reaction [Ubiquinone affects the reaction [DHODH protein results in increased oxidation of 4,5-dihydroorotic acid]] (PMID 11248707)

Compound: 2-cyano-3-hydroxy-N-(4-(trifluoromethyl)phenyl)-2-hepten-6-ynamide (MeSH C115284)
